CXCL12/CXCR4 Axis Triggers the Activation of EGF Receptor and ERK Signaling Pathway in CsA-Induced Proliferation of Human Trophoblast Cells
CXCL12/CXCR4 Axis Triggers the Activation of EGF Receptor and ERK Signaling Pathway in CsA-Induced Proliferation of Human Trophoblast Cells. Hong-Bo Zhao, et al. PLoS One. 2012;7(7):e38375. PMC3407218, F5

CsA promotes the invasion of human trophoblast cells via two independent signaling pathways, calcium/CaN/NFAT and EGFR/ERK. E-cadherin (labeled as E-cad), MMP-2, MMP-9, and titin may function as the downstream targets of EGFR/ERK signaling pathway in the CsA-induced invasion of human trophoblast cells. CsA may promote the activation of EGFR via CXCL12/CXCR4 axis. EGFR and its downstream ERK signaling pathway may also be involved in the CsA-induced proliferation of human trophoblast cells. Blue lines represent the signaling pathways proved to be involved in the regulation of CsA on the invasion of human trophoblast cells, and red lines represent the putative signaling pathways involved in the regulation of CsA on the proliferation of trophoblast cells.

Automatic matches of the figure's words to Homo sapiens gene names (unchecked): CXCL12, CXCR4, EGF, EGFR, SRC, MMP2
